YRM1 (SGD:S000005698)
Organism: Saccharomyces cerevisiae S288C
Type: Gene Ontology causal activity model

Annotated activities:
- YRM1 has DNA-binding transcription factor activity, RNA polymerase II-specific [direct assay: PMID 14512416]
- YRM1 acts in regulation of transcription by RNA polymerase II [direct assay: PMID 14512416]
- YRM1 has zinc ion binding [automatically integrated combinatorial: PMID 30358795]
Other statements:
- YRM1 (located in cytoplasm) [high throughput direct assay: PMID 14562095]
- YRM1 (located in nucleus) [high throughput direct assay: PMID 14562095]